MNXR179710: peroxidase, putative

Reaction: (E)-sinapyl alcohol = lignin
Not balanced or not checked.
Compounds:
- (E)-sinapyl alcohol (MNXM1368947; chebi:64557), C11H14O4, charge 0, SMILES COC1=CC(/C=C/CO)=CC(OC)=C1O
- lignin (MNXM60109; chebi:6457)
EC numbers: 1.11.1.7 (peroxidase)

The same reaction in each source database:
- ModelSEED rxn31247 (peroxidase, putative; R_R03919_c): Sinapyl alcohol = Lignin
